deoxypodophyllotoxin
Homo sapiens, Comparative Toxicogenomics Database, MeSH C014451

Deoxypodophyllotoxin results in increased phosphorylation of protein:
- ACACA, STK11 (PMID 30148990)

Interactions in context:
- deoxypodophyllotoxin inhibits the reaction [T0901317 results in increased expression of ACACA mRNA] (PMID 30148990)
- deoxypodophyllotoxin inhibits the reaction [T0901317 results in increased expression of FASN mRNA] (PMID 30148990)
- deoxypodophyllotoxin inhibits the reaction [T0901317 results in increased expression of SCD mRNA] (PMID 30148990)
- deoxypodophyllotoxin inhibits the reaction [T0901317 results in increased expression of SREBF1 mRNA] (PMID 30148990)
- deoxypodophyllotoxin inhibits the reaction [T0901317 results in increased expression of SREBF1 protein] (PMID 30148990)
- dorsomorphin inhibits the reaction [deoxypodophyllotoxin inhibits the reaction [T0901317 results in increased expression of SREBF1 protein]] (PMID 30148990)

Effects on cell and tissue processes:
- [deoxypodophyllotoxin results in increased detection of calcium ion] which results in increased abundance of Calcium, in Cell Line, Tumor (PMID 31255282)
- deoxypodophyllotoxin results in increased negative regulation of cell growth, in Cell Line, Tumor (PMID 31255282)
- deoxypodophyllotoxin results in increased positive regulation of apoptotic process, in Cell Line, Tumor (PMID 31255282)
